SARS-CoV-2-Induced Gut Microbiome Dysbiosis: Implications for Colorectal Cancer
SARS-CoV-2-Induced Gut Microbiome Dysbiosis: Implications for Colorectal Cancer. Mark C. Howell, et al. Cancers (Basel). 2021 Jun;13(11):2676. PMC8198029, F4

Fusobacterium nucleatum Bacteremia Causes Gut inflammation. (A) Ingenuity Pathway Analysis (IPA)-generated network map showing pathway responsible for the F. nucleatum induction of inflammation. (B) F. nucleatum interacts with Toll-like receptors 2 and 4, resulting in increased miRNA-21 expression, which promotes NF-kB induction and contributes to the induction of inflammation.

Text mining of the figure suggests these Homo sapiens genes: TLR4, IL17A, TLR2, IL13, TIGIT, NFATC2, IL15, EBI3, HIF1A, IL2, IL18, IFNG, NOS2, IL6, IL4, IL10, MTOR, PTGS2, STAT3, SMAD3, PPARA, TNF, NFKB1, RELA, CCR7, IL22, IL1A, RIPK2, LY96, TLR1, STAT1, TP53, TLR9, HMGB1, MNT, MMP9, NFKBIA, HSP90B1, EP300, NR3C1, CXCL10, PPARG, IRF3, PARP1, CD44, IKBKG
